# fimbrial protein FimW
KEGG ortholog K08087
Symbol: fimW
